TDP-43 suppressing apoptosis by modulating ABHD2 in HCC
TDP-43 upregulates lipid metabolism modulator ABHD2 to suppress apoptosis in hepatocellular carcinoma. Bo-wen Liu, et al. Commun Biol. 2022;5:816. PMC9376094, F9

TDP-43 binds with the 3ʹUTR of ABHD2 mRNA to enhance its mRNA stability, thereby upregulating ABHD2 expression. Elevated-ABHD2 catalyzes the metabolic process of TG to FFAs, thus promoting the β-oxidation pathway and increasing the production of ROS, finally resulting in the suppression of apoptosis and facilitation of proliferation in HCC.

Automatic matches of the figure's words to Homo sapiens gene names (unchecked): TG, ABHD2, NDUFA13
